ADM
Organism: Homo sapiens
Identifier: P35318
Protein name: Pro-adrenomedullin

Regulation collected from pathway and interaction resources:
ARNT+HIF1A complex activates ADM [SPIKE; PMID 14517667]
Signalling regulators without a cited paper, each activates ADM: ARNT, EPAS1, HIF1A [Wang]
Signalling regulators without a cited paper, each inhibits ADM: CALCA, PROC, PTEN, TNF [Wang]
HIF1A (Hypoxia-inducible factor 1-alpha) induces transcription of ADM [ExTRI, RegNetwork, TFactS, TFe, TRED, DoRothEA confidence A; PMID 10847587, 15930287, 16533170, 9651380]
TFAP2A (Transcription factor AP-2-alpha) induces transcription of ADM [DoRothEA-A, ExTRI, HTRI, HTRIdb, RegNetwork, SIGNOR, TRED, TRRUST, DoRothEA confidence A; PMID 10848972, 17719138, 8388865, 9480831]
EPAS1 (Endothelial PAS domain-containing protein 1) induces transcription of ADM [ExTRI, GEREDB, PAZAR; PMID 12099714, 18508787, 20061373]
AR (Androgen receptor) induces transcription of ADM [ExTRI, HTRIdb; PMID 16376459, 20610535]
CEBPB (CCAAT/enhancer-binding protein beta) induces transcription of ADM [DoRothEA-A, ENCODE-distal, ExTRI, GEREDB, RegNetwork, SIGNOR, TRED, TRRUST, DoRothEA confidence A; PMID 12630823, 9480831]
CREB1 (Cyclic AMP-responsive element-binding protein 1) induces transcription of ADM [TFactS; PMID 14973073]
DMTF1 (Cyclin-D-binding Myb-like transcription factor 1) induces transcription of ADM [GOA, SIGNOR; PMID 19816943]
FOXO1 (Forkhead box protein O1) induces transcription of ADM [TFactS; PMID 17254969]
GTF3A (Transcription factor IIIA) induces transcription of ADM [TRRUST, DoRothEA confidence D; PMID 12630823]
STAT3 (Signal transducer and activator of transcription 3) induces transcription of ADM [Pavlidis2021; PMID 25246098]
hsa-miR-126 targets the mRNA of ADM [miRTarBase; PMID 24037526]
hsa-miR-574-3p targets the mRNA of ADM [miRTarBase; PMID 32412065]
Binding partners, no direction known: EDN1 [HPRD, SPIKE; PMID 11410113, 16713569]

Intercellular roles and location: ecm, extracellular, intracellular, ligand, secreted